Gentamicins (part 5 of 5)
Rattus norvegicus, Comparative Toxicogenomics Database, MeSH D005839

- Gentamicins results in increased vacuole organization, in Kidney Tubules, Distal, Vacuoles (PMID 30458643)
